5-phospho-alpha-D-ribose 1-diphosphate biosynthesis in Chelativorans sp. (strain BNC1)

Class: Metabolic intermediate biosynthesis

Sub-pathway: 5-phospho-alpha-D-ribose 1-diphosphate from D-ribose 5-phosphate (route II)
Step 3 of 3: Ribose 1,5-bisphosphate phosphokinase PhnN, gene phnN (Meso_3660), UniProt Q11C47, EC 2.7.4.23
  alpha-D-ribose 1,5-bisphosphate + ATP = 5-phospho-alpha-D-ribose 1-diphosphate + ADP [RHEA:20109]
  Evidence for the pathway: by sequence model
